MNXR154494: 1-Hexadecanoyl-sn-glycerol-3-phosphate O-acyltransferase (C20:5(5Z,8Z,11Z,14Z,17Z)) (CoA Substrate)

Reaction: 1-hexadecanoyl-2-5,8,11,14,17-eicosapentaenoyl-sn-glycerol-3-phosphate (MNXM1093531) + CoA (MNXM727276) = (5Z,8Z,11Z,14Z,17Z)-eicosapentaenoyl-CoA (MNXM1105681) + 1-hexadecanoyl-sn-glycero-3-phosphate (MNXM732965)
Not balanced or not checked.

The same reaction in each source database:
- BiGG AGPATCOA_PALM_EPA_c (1-Hexadecanoyl-sn-glycerol-3-phosphate O-acyltransferase (C20:5(5Z,8Z,11Z,14Z,17Z)) (CoA Substrate)): Coenzyme A + 1-hexadecanoyl-2-5,8,11,14,17-eicosapentaenoyl-sn-glycerol-3-phosphate = 1-hexadecanoyl-sn-glycerol 3-phosphate + Timnodonyl coenzyme A
